Organism: Caldivirga maquilingensis (strain ATCC 700844 / DSM 13496 / JCM 10307 / IC-167)

Member: Geranylgeranylglyceryl phosphate synthase, gene Cmaq_0928, UniProt A8MDA4, EC 2.5.1.41
  sn-glycerol 1-phosphate + (2E,6E,10E)-geranylgeranyl diphosphate = sn-3-O-(geranylgeranyl)glycerol 1-phosphate + diphosphate [RHEA:23404]
  Cofactors: Mg(2+)
  Location: Cytoplasm
  Function: Prenyltransferase that catalyzes the transfer of the geranylgeranyl moiety of geranylgeranyl diphosphate (GGPP) to the C3 hydroxyl of sn-glycerol-1-phosphate (G1P). This reaction is the first ether-bond-formation step in the biosynthesis of archaeal membrane lipids.
  Evidence for the pathway: by sequence model
Member: Glycerol-1-phosphate dehydrogenase [NAD(P)+], gene egsA (Cmaq_1971), UniProt A8MC03, EC 1.1.1.261
  sn-glycerol 1-phosphate + NAD(+) = dihydroxyacetone phosphate + NADH + H(+) [RHEA:21412]
  sn-glycerol 1-phosphate + NADP(+) = dihydroxyacetone phosphate + NADPH + H(+) [RHEA:21416]
  Cofactors: Zn(2+)
  Location: Cytoplasm
  Function: Catalyzes the NAD(P)H-dependent reduction of dihydroxyacetonephosphate (DHAP or glycerone phosphate) to glycerol 1-phosphate (G1P). The G1P thus generated is used as the glycerophosphate backbone of phospholipids in the cellular membranes of Archaea.
  Evidence for the pathway: by sequence model

Pathway: glycerophospholipid metabolism (membrane lipid metabolism) in Caldivirga maquilingensis (strain ATCC 700844 / DSM 13496 / JCM 10307 / IC-167).
